Anti-metastasis effect of inotilone and the proposed signaling pathway
Inotilone from Inonotus linteus suppresses lung cancer metastasis in vitro and in vivo through ROS-mediated PI3K/AKT/MAPK signaling pathways. Wei Chao, et al. Sci Rep. 2019;9:2344. PMC6382761, F8

Anti-metastasis effect of inotilone and the proposed signaling pathway. The LLC-bearing mouse model revealed the anti-cancer metastasis efficacy of inotilone. Inotilone also ameliorated the inflammatory state of the tumor’s microenvironment. The signaling pathways of anti-cancer metastasis affected by treatment with inotilone in A549 cells. Inotilone significantly decreased MMP-2 and MMP-9 protein expression and activity, which may suppress IL-8 production and the FAK, PI3K/AKT, MAPK and NFκB pathways. In addition, inotilone enhanced anti-oxidative enzyme activation. The above results suggest that the anti-metastatic activity of inotilone may be mediated through regulation of the enzymatic antioxidant system and MMP protein expression.
